Ligand: CD93
Organism: Homo sapiens
Protein name: Complement component C1q receptor

Receptors in cell-cell communication lists:
- IFNGR1 (Interferon gamma receptor 1): listed by CellPhoneDB v5, ICELLNET v2; ligand-receptor; Cytokine: type 2; PMID 35922511